HTT (huntingtin)
Signalling relations curated in SPIKE. Organism: Homo sapiens.

- Upstream: TP53 activates (+) HTT by transcription regulation. Automated transfer [Riley 2008, PMID 18431400]
- Upstream: HAP1 regulates (effect not stated) HTT. Extracted automatically from Kegg XML filespath:hsa05040
- Upstream: TP53 regulates (effect not stated) HTT. Extracted automatically from Kegg XML filespath:hsa05040
- Upstream: RASA1 regulates (effect not stated) HTT. Extracted automatically from Kegg XML filespath:hsa05040
- Upstream: GRB2 regulates (effect not stated) HTT. Extracted automatically from Kegg XML filespath:hsa05040
- Upstream: GAPDH regulates (effect not stated) HTT. Extracted automatically from Kegg XML filespath:hsa05040
- Upstream: CBS regulates (effect not stated) HTT. Extracted automatically from Kegg XML filespath:hsa05040
- Upstream: NCOR1 regulates (effect not stated) HTT. Extracted automatically from Kegg XML filespath:hsa05040
- Upstream: CDK5 activates (+) HTT by phosphorylation [Luo 2005, PMID 15911879]
- Downstream: HTT inhibits (-) the regulation of PAK2 by CASP3 by physical interaction, acting on PAK2 [Luo 2009, PMID 19240112]
- Downstream: HTT regulates (effect not stated) HIP1. Extracted automatically from Kegg XML filespath:hsa05040
- Downstream: HTT inhibits (-) CREBBP. Extracted automatically from Kegg XML filespath:hsa05040
- Downstream: HTT regulates (effect not stated) UBE2K by indirect. Extracted automatically from Kegg XML filespath:hsa05040
- Downstream: HTT inhibits (-) BDNF by transcription regulation. Extracted automatically from Kegg XML filespath:hsa05040
- Downstream: HTT inhibits (-) PAK2 by physical interaction [Luo 2009, PMID 19240112]
- Interacts with: XRCC6 (IP) [PMID 15383276, 16713569]; TCERG1 (IP) [PMID 15383276, 16713569]; UTP14A (IP) [PMID 15383276, 16713569]; UBE2K (IP) [PMID 16713569]; EGFR [PMID 9079622]; GRAP (IP) [PMID 16713569]; CBS (IP) [PMID 16713569]; CHD3 (IP) [PMID 15383276, 16713569]; CEP126 (Y2H) [PMID 17145710]; HAP1 (IP) [PMID 15383276, 16713569]; GRB2 (IP) [PMID 9079622, 16713569]; ZDHHC17 (IP) [PMID 15603740, 16713569]; PRPF40A (Y2H) [PMID 15383276, 17145710]; SIN3A (Y2H) [PMID 17145710]; MED31 (IP) [PMID 15383276, 16713569]; CREB1 (IP) [PMID 16713569]; REST (IP) [PMID 16713569]; ITPR1 (IP) [PMID 16713569]; ELP1 (IP) [PMID 15383276, 16713569]; RASA1 (IP) [PMID 9079622, 16713569]; ECH1 (IP) [PMID 15383276, 16713569]; SYMPK (IP) [PMID 16713569]; AP2A2 (IP) [PMID 16713569]; SAP30 (IP) [PMID 16713569]; MAGEA3 (IP) [PMID 16713569]
- Interacts with: TRIP10 (IP) [PMID 16713569]; FEZ1 (IP) [PMID 15383276, 16713569]; GIT1 (IP) [PMID 15383276, 16713569]; GAPDH (IP) [PMID 16713569]; SP1 (IP) [PMID 11988536, 16713569]; CREBBP (IP) [PMID 16713569]; TAF4 (IP) [PMID 11988536, 16713569]; DNALI1 (IP) [PMID 16713569]; GPRASP2 (IP) [PMID 15383276, 16713569]; CTBP1 (IP) [PMID 16713569]; TBP (IP) [PMID 16713569]; DLG4 (IP) [PMID 16713569]; TGM2 (IP) [PMID 16713569]; MTSS1 (IP) [PMID 15383276, 16713569]; SH3GL3 (IP) [PMID 15383276, 16713569]; PIK3R4 [PMID 15383276]; PACSIN1 (IP) [PMID 16713569]; MAP3K10 (IP) [PMID 16713569]; CRMP1 (IP) [PMID 15383276, 16713569]; NCOR1 (IP) [PMID 16713569]; PIAS4 (IP) [PMID 15383276, 16713569]; OPTN (IP) [PMID 11137014, 16713569]; PQBP1 (IP) [PMID 16713569]; NFKB1 (IP) [PMID 16713569]; PAG1 [PMID 10823891]
- Interacts with: HIP1 (IP) [PMID 15383276, 16713569]; TPR (IP) [PMID 15654337]; TPH1 (IP) [PMID 16713569]; TP53 (IP) [PMID 16713569]; TUBG1 (IP) [PMID 16713569]; PAK2 [PMID 19240112]; PDE1A (IP) [PMID 16713569]; PFN2 (IP) [PMID 15383276, 16713569]; PDK2 (IP) [PMID 16169070]